MNXR175072: xenobiotic-transporting ATPase

Reaction: H(+) [side 1] + ADP [side 1] + oleandolide [side 2] + phosphate [side 1] = ATP [side 1] + oleandolide [side 1] + H2O [side 1]
Mass and charge balanced. Transport between compartments.
Compounds:
- H(+) (MNXM1; mnx:PROTON), H, charge 1, SMILES [H+]
- ADP (MNXM40333; chebi:456216), C10H12N5O10P2, charge -3, SMILES NC1=NC=NC2=C1N=CN2[C@@H]1O[C@H](COP(=O)([O-])OP(=O)([O-])[O-])[C@@H](O)[C@H]1O
- oleandolide (MNXM5862; chebi:29658), C20H34O7, charge 0, SMILES C[C@@H]1[C@@H](O)[C@@H](C)C[C@@]2(CO2)C(=O)[C@H](C)[C@@H](O)[C@@H](C)[C@@H](C)OC(=O)[C@H](C)[C@H]1O
- phosphate (MNXM9; chebi:43474), HO4P, charge -2, SMILES [H]OP(=O)([O-])[O-]
- ATP (MNXM3; chebi:30616), C10H12N5O13P3, charge -4, SMILES NC1=NC=NC2=C1N=CN2[C@@H]1O[C@H](COP(=O)([O-])OP(=O)([O-])OP(=O)([O-])[O-])[C@@H](O)[C@H]1O
- H2O (WATER; mnx:WATER), H2O, charge 0, SMILES [H]O[H]
EC numbers: 3.6.3.44 (Transferred entry: 7.6.2.2)

The same reaction in each source database:
- ModelSEED rxn18769 (xenobiotic-transporting ATPase; 3.6.3.44-RXN.ce.metaexp.CPD-13827_CPD-13827; ATP phosphohydrolase (steroid-exporting); ATP phosphohydrolase (xenobiotic-exporting); MDR protein; P-glycoprotein; PDR protein; multidrug-resistance protein; pleiotropic-drug-resistance protein; steroid-transporting ATPase): H2O [inside] + ATP [inside] + Oleandolide [inside] = ADP [inside] + Phosphate [inside] + H+ [inside] + Oleandolide [outside]
